perfluorooctane sulfonic acid
Tursiops truncatus, Comparative Toxicogenomics Database, MeSH C076994

Perfluorooctane sulfonic acid results in decreased expression of mRNA:
- CDC5L, COL12A1, KPNA4, SELENOS, TOR1B (PMID 19010555)
